Airn mouse PMID:35412887
Organism: Mus musculus
Type: Gene Ontology causal activity model

Activities in causal order:
1. activity of Alkal2 [PMID 35412887]
   is causally upstream of or within multicellular organism growth [PMID 35412887]
2. activity of Alkal2 [PMID 35412887]
   is causally upstream of or within adipose tissue development [PMID 35412887]
3. activity of Alkal2 [PMID 35412887]
   is causally upstream of or within response to food [PMID 35412887]
4. activity of Alkal1 [PMID 35412887]
   is causally upstream of or within multicellular organism growth [PMID 35412887]
5. activity of Alkal1 [PMID 35412887]
   is causally upstream of or within adipose tissue development [PMID 35412887]
6. activity of Alkal1 [PMID 35412887]
   is causally upstream of or within response to food [PMID 35412887]
7. activity of Alkal2 [PMID 35412887]
   is causally upstream of or within energy homeostasis [PMID 35412887]
8. activity of Alkal2 [PMID 35412887]
   is causally upstream of or within step 9 (response to starvation) [PMID 35412887]
9. response to starvation
   occurs in: neuron [PMID 35412887]
10. activity of Alkal2 [PMID 35412887]
   is causally upstream of or within neuron projection guidance [PMID 35412887]
Other statements:
- Alkal2
- adipose tissue development
- molecular_function
- multicellular organism growth
- response to food

Gene products: Alkal1, Alkal2